D-mannose degradation I

Organisms with evidence: Pseudomonas aeruginosa, Escherichia coli str. K-12 substr. MG1655, Pyrococcus horikoshii, Sulfurisphaera tokodaii
Source: MetaCyc

Identifier: MANNCAT-PWY
Pathway class: D-Mannose-Degradation
Linked pathways: β-D-fructofuranose 6-phosphate -> glycolysis II (from fructose 6-phosphate)
Expected taxonomic range: Bacteria; Archaea
Key reactions: D-mannose PTS permease

Reactions in order:
1. an [HPr protein]-Nπ-phospho-L-histidine + D-mannopyranose [out] => D-mannopyranose 6-phosphate + an [HPr]-L-histidine (EC 2.7.1.191; TRANS-RXN-165)
   enzyme: D-mannose PTS permease, gene not recorded
2. D-mannopyranose 6-phosphate <=> β-D-fructofuranose 6-phosphate (EC 5.3.1.8; MANNPISOM-RXN)
   enzyme: phosphomannose isomerase, gene not recorded
   enzyme: phosphomannose isomerase [Pseudomonas aeruginosa], encoded by algA (PA3551); activated by Co2+, Ni2+, Mg2+, Mn2+; inhibited by L-dithiothreitol
   enzyme: mannose-6-phosphate isomerase [Escherichia coli], encoded by manA (b1613); cofactors: Zn2+; inhibited by 5-phospho-D-arabinonohydroxamate (competitive); located in cytosol
   enzyme: phosphomannose isomerase [Pyrococcus horikoshii], encoded by PH0925 (O58649)
   enzyme: mannose-6-phosphate isomerase [Sulfolobus tokodaii], encoded by ST0242 (STK_02420)
   enzyme: phosphomannose isomerase, gene not recorded; inhibited by 2-deoxy-6-phospho-D-gluconate (competitive), D-erythrose 4-phosphate (competitive), D-mannitol 1-phosphate (competitive), D-mannonate 6-phosphate (competitive)

Genes (4): algA, manA, PH0925, ST0242
